PTPRQ (Homo sapiens): relations recorded in Comparative Toxicogenomics Database
Pathway Commons computed the links between genes from records about chemicals. Many just mean that two genes share a chemical or a treatment in the cited papers.

PTPRQ has its expression controlled by TGFB1 [PMID 30165855].
PTPRQ is affected by 17beta-estradiol [PMID 30165855]; O-methyleugenol [PMID 32234424]; benzo[a]pyrene [PMID 27901495]; bisphenol A [PMID 31601247]; fenofibrate [PMID 25572481]; fulvestrant [PMID 31601247]; mono(2-ethylhexyl) phthalate [PMID 36695872]; paracetamol [PMID 29067470]; valproic acid [PMID 29154799].